Organism: Homo sapiens

Regulation collected from pathway and interaction resources:
1. Signalling regulators without a cited paper, each acts on [this gene product]: CHEK1 [PhosphoSite, iPTMnet]
2. Phosphorylation at Ser406 by CHEK1 [PhosphoSite]
3. Binding partners, no direction known: APP [HINT, InnateDB; PMID 21244100, 21832049]; HNRNPK [HINT, HPRD, IntAct, SPIKE; PMID 35271311, 16189514, 22365833, 29892012]; PSMA3 [HINT, IntAct; PMID 35271311, 25416956]

Intercellular roles and location: intracellular

Target: RBM42
Identifier: Q9BTD8
Protein name: RNA-binding protein 42